Aminoacyl-tRNA biosynthesis in Corynebacterium tuberculostearicum
Subsystem of Corynebacterium tuberculostearicum strain DSM 44922 (BioModels MODEL2407310001), a genome-scale metabolic model of Corynebacterium tuberculostearicum. It holds 17 reactions and 20 genes.
The model assigns no subsystems; reactions are grouped by the KEGG pathway of their KEGG reaction, so a group may be only a fragment of its pathway.

- TRNA(Pro) + L-Proline + ATP => L-Prolyl-tRNA(Pro) + Diphosphate + AMP in the cytosol. Prolyl-tRNA synthetase (EC 6.1.1.15), encoded by WP_150851112.1.
- TRNA(His) + L-Histidine + ATP => L-Histidyl-tRNA(His) + Diphosphate + AMP in the cytosol. Histidyl-tRNA synthetase (EC 6.1.1.21), encoded by WP_179386569.1.
- TRNA(Asp) + ATP + L-Aspartate => L-Aspartyl-tRNA(Asp) + AMP + Diphosphate in the cytosol. Aspartyl-tRNA synthetase (EC 6.1.1.12, 6.1.1.23), encoded by WP_005328495.1.
- TRNA(Ser) + ATP + L-Serine => AMP + Diphosphate + L-Seryl-tRNA(Ser) in the cytosol. Seryl-tRNA synthetase (EC 6.1.1.11), encoded by WP_049359893.1.
- TRNA(Thr) + ATP + L-Aspartate => L-Threonyl-tRNA(Thr) + AMP + Diphosphate + H+ in the cytosol. Threonyl-tRNA synthetase (EC 6.1.1.3), encoded by WP_005325005.1.
- TRNA(Arg) + L-Arginine + ATP => L-Arginyl-tRNA(Arg) + AMP + Diphosphate + 2 H+ in the cytosol. Arginyl-tRNA synthetase (EC 6.1.1.19), encoded by WP_179386363.1.
- TRNA(Ile) + L-Isoleucine + ATP => L-Isoleucyl-tRNA(Ile) + Diphosphate + AMP in the cytosol. Isoleucyl-tRNA synthetase (EC 6.1.1.5), encoded by WP_179386712.1.
- TRNA(Gly) + ATP + Glycine => Glycyl-tRNA(Gly) + AMP + Diphosphate + 2 H+ in the cytosol. Glycyl-tRNA synthetase (EC 6.1.1.14), encoded by I6I74_RS02205.
- TRNA(Met) + ATP + L-Methionine => L-Methionyl-tRNA (Met) + AMP + Diphosphate + 2 H+ in the cytosol. Methionyl-tRNA synthetase (EC 6.1.1.10), encoded by WP_179386238.1.
- TRNA(Phe) + ATP + L-Phenylalanine => L-Phenylalanyl-tRNA(Phe) + AMP + Diphosphate + 2 H+ in the cytosol. Phenylalanyl-tRNA synthetase (EC 6.1.1.20), encoded by WP_179386455.1 and WP_179386456.1.
- TRNA(Val) + ATP + L-Valine => L-Valyl-tRNA(Val) + AMP + Diphosphate + 2 H+ in the cytosol. Valyl-tRNA synthetase (EC 6.1.1.9), encoded by WP_179386881.1.
- TRNA(Cys) + ATP + L-Cysteine => L-Cysteinyl-tRNA(Cys) + AMP + Diphosphate in the cytosol. Cysteinyl-tRNA synthetase (EC 6.1.1.15, 6.1.1.16), encoded by WP_179386971.1.
- TRNA(Tyr) + ATP + L-Tyrosine => L-Tyrosyl-tRNA(Tyr) + AMP + Diphosphate in the cytosol. Tyrosyl-tRNA synthetase (EC 6.1.1.1), encoded by WP_179386464.1.
- TRNA(Leu) + ATP + L-Leucine => L-Leucyl-tRNA(Leu) + AMP + Diphosphate + 2 H+ in the cytosol. Leucyl-tRNA synthetase (EC 6.1.1.4), encoded by WP_179387126.1.
- ATP + L-Glutamate + TRNA (Glu) => AMP + L-Glutamyl-tRNA(Glu) + Diphosphate in the cytosol. Glutamyl-tRNA synthetase (EC 6.1.1.17, 6.1.1.24), encoded by WP_150851312.1 or WP_179387558.1.
- L-Glutamyl-tRNA(Gln) + L-Glutamine + ATP + H2O => L-Glutaminyl-tRNA(Gln) + L-Glutamate + Phosphate + ADP + H+ in the cytosol. Glutamyl-tRNA(Gln) amidotransferase (EC 6.3.5.7), encoded by WP_005323339.1 and WP_179386404.1 and WP_005327681.1.
- TRNA(Gln) + L-Glutamate + ATP => L-Glutamyl-tRNA(Gln) + AMP + Diphosphate in the cytosol. Glutamyl-tRNA synthetase (Gln) (EC 6.1.1.24), encoded by WP_179387558.1.

Genes: WP_150851312.1, WP_179387558.1, WP_150851112.1, WP_179386569.1, WP_005328495.1, WP_049359893.1, WP_005325005.1, WP_179386363.1, WP_179386712.1, I6I74_RS02205, WP_179386238.1, WP_179386455.1, WP_179386456.1, WP_179386881.1, WP_179386971.1, WP_179386464.1, WP_005323339.1, WP_179386404.1, WP_005327681.1, WP_179387126.1